Decreased spermatogenesis leads to Decrease, Population growth rate
Key event relationship 2624, AOP-Wiki
Upstream event: Decreased spermatogenesis
Downstream event: Decrease, Population growth rate

Part of:
- Ionizing radiation leads to reduced reproduction in Eisenia fetida via reduced spermatogenesis and cocoon hatchability (AOP 444)